Organism: Xanthomonas oryzae pv. oryzae (strain KACC10331 / KXO85)

Sub-pathway: S-adenosylmethioninamine from S-adenosyl-L-methionine
Step 1 of 1: S-adenosylmethionine decarboxylase proenzyme, gene speD (XOO4157), UniProt Q5GV62, EC 4.1.1.50
  S-adenosyl-L-methionine + H(+) = S-adenosyl 3-(methylsulfanyl)propylamine + CO2 [RHEA:15981]
  Cofactors: pyruvate
  Function: Catalyzes the decarboxylation of S-adenosylmethionine to S-adenosylmethioninamine (dcAdoMet), the propylamine donor required for the synthesis of the polyamines spermine and spermidine from the diamine putrescine.
  Evidence for the pathway: by sequence model

Pathway: S-adenosylmethioninamine biosynthesis (amine and polyamine biosynthesis) in Xanthomonas oryzae pv. oryzae (strain KACC10331 / KXO85).
